melibiose degradation

Organism: Mus musculus
Source: MouseCyc (gene list; steps from MetaCyc)

Reaction steps:
1. melibiose + H2O => D-galactopyranose + D-glucopyranose (EC 3.2.1.22; ALPHAGALACTOSID-RXN)

Genes (1): Gla

Identifier: PWY0-1301
Pathway class: Sugar Degradation
Linked pathways: β-D-glucopyranose -> glucose and glucose-1-phosphate degradation; β-D-galactopyranose -> D-galactose degradation I (Leloir pathway)
Expected taxonomic range: Eukaryota; Bacteria; Archaea
References: PMID 5543331, 13416199

Summary (from the reference record of this pathway):
Escherichia coli is able to utilize melibiose as a sole source of carbon. Melibiose is imported by the melibiose permease, MelB. The melibiose is then converted to β-D-glucose and β-D-galactose by the α-galactosidase encoded by melA.
